1,2-Bis(4-hydroxyphenyl)-2-propanol (cpd09480) in ModelSEED biochemistry

formula C15H16O3, charge 0, mass 244.0; SMILES CC(O)(Cc1ccc(O)cc1)c1ccc(O)cc1; InChIKey ODPHPWGPPAECAJ-UHFFFAOYSA-N

KEGG C13629; MetaCyc CPD-18836

Formed in:
- NADH + O2 + H+ + Bisphenol A => H2O + NAD + 1,2-Bis(4-hydroxyphenyl)-2-propanol (rxn04692, EC 1.14.-.-)
- NADPH + O2 + H+ + Bisphenol A => H2O + NADP + 1,2-Bis(4-hydroxyphenyl)-2-propanol (rxn44155, EC 1.14.13.M17)
Consumed in:
- 1,2-Bis(4-hydroxyphenyl)-2-propanol <=> H2O + 4,4'-Dihydroxy-alpha-methylstilbene (rxn04694, EC 4.2.1.-)